Possible Homo sapiens genes, matched automatically to the figure's text: EEF1A1, CCT4, AKR1A1, PGK1, TKT, ACTG1, DES, PKM, KRT10

Paper: PMC9265283
Pathway figure: Tissue-Based Proteomic Profiling in Patients with Hyperplasia and Endometrial Cancer
